Sigma factors

Organism: Bacillus subtilis 168
Source: SubtiWiki functional category

Genes and their functions:
- rsoA (BSU_33222): RNA polymerase sigma factor
   product: co-sigma factor (with sigO)
- sigA (BSU_25200): transcription
   product: RNA polymerase major sigma factor SigA
   modification: phosphorylated on Arg-365 [PMID 31221751]
   localization: cytoplasm [PMID 25313396]
   essential: yes
- sigB (BSU_04730): general stress response, biocontrol of fungal growth
   product: RNA polymerase sigma factor sigB
   effectors: sigB is activated during bacterial-fungal interaction (via rsbP) [PMID 30824454]
- sigD (BSU_16470): regulation of flagella, motility, chemotaxis and autolysis
   product: RNA polymerase sigma factor SigD
   effectors: interaction with flgM inhibits SigD activity [PMID 10207036]
- sigE (BSU_15320): transcription of sporulation genes (early mother cell)
   product: RNA polymerase sporulation mother cell-specific (early) sigma factor SigE
   reaction: RNA polymerase sigma factor, active in the mother cell
- sigF (BSU_23450): transcription of sporulation genes (early forespore)
   product: RNA polymerase forespore-specific (early) sigma factor SigF
- sigG (BSU_15330): transcription of sporulation genes (late forespore)
   product: RNA polymerase sporulation forespore-specific (late) sigma factor SigG
   effectors: csfB inhibits SigG activity [PMID 19497328]; the activity of sigG-containing RNA polymerase is modulated by ylyA [PMID 23678950]
- sigH (BSU_00980): transcription of early stationary phase genes (sporulation, competence)
   product: RNA polymerase sigma factor SigH
- sigI (BSU_13450): control of a class of heat shock genes
   product: RNA polymerase sigma factor SigI
   localization: information on binding sites can be found in the PRODORIC2 database
- sigK (BSU_25760): late mother cell-specific gene expression
   product: RNA polymerase sporulation-specific sigma factor(sigma-K) (5' part of the gene)
- sigKC (BSU_26390): late mother cell-specific gene expression
   product: RNA polymerase sporulation-specific sigma factor (SigK) (3' part of the interrupted sigK gene)
- sigL (BSU_34200): utilization of arginin, acetoin and fructose, required for cold adaptation
   product: RNA polymerase sigma-54 factor (sigma-L)
   reaction: Binding to promoters of the -12, -24 type
- sigM (BSU_09520): adaptation to inhibitors of peptidoglycan synthesis
   product: RNA polymerase ECF-type sigma factor sigM
   effectors: expression of csbB in the absence of yfhO causes constitutive activation of sigM [PMID 23632331]; shortage of available bactoprenol causes sigM activation [PMID 23632331]; antibiotics that block UndP recycling result in activation of SigM [PMID 38683856]; SigM is released from the YhdL-YhdK complex upon undecaprenyl-phosphate limitation [PMID 38683856]
- sigO (BSU_33230): RNA polymerase sigma factor
   product: co-sigma factor with rsoA
- sigV (BSU_27120): resistance to lytic enzymes
   product: RNA polymerase ECF-type sigma factor SigV
   effectors: activity is controlled by the interaction with rsiV, proteolytic degradation of rsiV releases active sigV [PMID 23687273]
- sigW (BSU_01730): adaptation to membrane-active compounds
   product: RNA polymerase ECF-type sigma factor SigW
   effectors: rsiW acts as antagonist of SigW (anti-SigW)
- sigX (BSU_23100): resistance to cationic antimcrobial peptides
   product: RNA polymerase ECF-type sigma factor SigX
   localization: cell membrane (according to UniProt)
- sigY (BSU_38700): maintenance of the SP prophage
   product: RNA polymerase ECF-type sigma factor SigY
- sigZ (BSU_26840): Transcription
   product: RNA polymerase ECF-type sigma factor SigZ
- xpf (BSU_12560): transcription of PBSX prophage genes
   product: PBSX prophage RNA polymerase sigma factor
- ylaC (BSU_14730): Transcription
   product: RNA polymerase ECF-type sigma factor YlaC
   effectors: ylaD acts as anti-sigma [PMID 16728958]

Parent categories: Information processing > RNA synthesis and degradation > Transcription
